ModelSEED biochemistry: compounds

3-methyl fatty acid (cpd41243): formula C4H6O2R, charge -1; SMILES *C(C)CC(=O)[O-]; synonyms 3-methyl-branched fatty acid anion; 3-methyl-branched fatty acid(1-); ChEBI 83972; reaction: ATP + CoA + 3-methyl fatty acid <=> PPi + AMP + a 3-methyl fatty acyl-CoA (rxn51840)
2-O,3-O-dihexadecanoyl-alpha,alpha-trehalose (cpd41244): formula C44H82O13, charge 0; SMILES CCCCCCCCCCCCCCCC(=O)O[C@H]1[C@@H](O[C@H]2O[C@H](CO)[C@@H](O)[C@H](O)[C@H]2O)O[C@H](CO)[C@@H](O)[C@@H]1OC(=O)CCCCCCCCCCCCCCC; InChIKey QOSPBHQULZCYBI-RPWXKBNISA-N; synonyms 2,3-di-O-hexadecanoyl-alpha-D-glucopyranosyl alpha-D-glucopyranoside; 2,3-dihexadecanoyl-alpha,alpha-trehalose; alpha,alpha-trehalose 2,3-dihexadecanoate; alpha,alpha-trehalose 2,3-dipalmitate; ChEBI 84042; reaction: Palmitoyl-CoA + 2-palmitoyl-trehalose <=> CoA + 2-O,3-O-dihexadecanoyl-alpha,alpha-trehalose (rxn51846)
octyl hexadecanoyl (cpd41245): formula C24H48O2, charge 0; SMILES CCCCCCCCCCCCCCCC(=O)OCCCCCCCC; InChIKey OQILCOQZDHPEAZ-UHFFFAOYSA-N; synonyms Hexadecanoic acid, octyl ester; octyl hexadecanoate; ChEBI 84059; reaction: Palmitoyl-CoA + 1-Octanol <=> CoA + octyl hexadecanoyl (rxn51847)
nonyl hexadecanoate (cpd41246): formula C25H50O2, charge 0; SMILES CCCCCCCCCCCCCCCC(=O)OCCCCCCCCC; InChIKey SDPZWRKQPQDSQW-UHFFFAOYSA-N; ChEBI 84062; reaction: Palmitoyl-CoA + 1-Nonanol <=> CoA + nonyl hexadecanoate (rxn51856)
decanyl hexadecanoate (cpd41247): formula C26H52O2, charge 0; SMILES CCCCCCCCCCCCCCCC(=O)OCCCCCCCCCC; InChIKey IYDRZGXWJPJSNY-UHFFFAOYSA-N; synonyms Hexadecanoic acid, decyl ester; NSC 152078; decyl hexadecanoate; ChEBI 84063; reaction: Palmitoyl-CoA + n-Decanol <=> CoA + decanyl hexadecanoate (rxn51855)
tetradecanyl hexadecanoate (cpd41248): formula C30H60O2, charge 0; SMILES CCCCCCCCCCCCCCCC(=O)OCCCCCCCCCCCCCC; InChIKey UULYVBBLIYLRCU-UHFFFAOYSA-N; synonyms Hexadecanoic acid, tetradecyl ester; Palmitic acid, tetradecyl ester; Tetradecyl palmitate; ChEBI 84064; reaction: Palmitoyl-CoA + 1-tetradecanol <=> CoA + tetradecanyl hexadecanoate (rxn51859)
octadecanyl hexadecanoate (cpd41249): formula C34H68O2, charge 0; SMILES CCCCCCCCCCCCCCCCCCOC(=O)CCCCCCCCCCCCCCC; InChIKey BILPUZXRUDPOOF-UHFFFAOYSA-N; synonyms Hexadecanoic acid, octadecyl ester; Octadecyl palmitate; Palmitic acid, octadecyl ester; octadecyl hexadecanoate; ChEBI 84066; reaction: Palmitoyl-CoA + 1-octadecanol <=> CoA + octadecanyl hexadecanoate (rxn51858)
hexadecanyl (9E)-octadecenoate (cpd41250): formula C34H66O2, charge 0; SMILES CCCCCCCC/C=C/CCCCCCCC(=O)OCCCCCCCCCCCCCCCC; InChIKey JYTMDBGMUIAIQH-HTXNQAPBSA-N; synonyms hexadecyl (9E)-octadec-9-enoate; hexadecyl (9E)-octadecenoate; ChEBI 84072; reaction: Hexadecanol + (9E)-octadec-9-enoyl-CoA <=> CoA + hexadecanyl (9E)-octadecenoate (rxn51860)
hexadecanyl dodecanoate (cpd41251): formula C28H56O2, charge 0; SMILES CCCCCCCCCCCCCCCCOC(=O)CCCCCCCCCCC; InChIKey VWOKINHIVGKNRX-UHFFFAOYSA-N; synonyms WE(16:0/12:0); cetyl laurate; hexadecyl dodecanoate; hexadecyl laurate; ChEBI 84080; reaction: Hexadecanol + Lauroyl-CoA <=> CoA + hexadecanyl dodecanoate (rxn51861)
a myo-inositol phosphate (cpd41252): synonyms a myo-inositol phosphate (2-); ChEBI 84139; reaction: H2O + a myo-inositol phosphate <=> Phosphate + L-Inositol (rxn49593)
4-hydroxy-6-undecylpyran-2-one (cpd41254): formula C16H26O3, charge 0; SMILES CCCCCCCCCCCc1cc(=O)cc(O)o1; InChIKey DWIRYUHNXPVQBE-UHFFFAOYSA-N; synonyms 4-OH-6-UP; 4-hydroxy-6-undecyl-2H-pyran-2-one; lauroyl triketide pyrone; ChEBI 84149; reaction: 2 H+ + 2 Malonyl-CoA + Lauroyl-CoA <=> 3 CoA + 2 CO2 + 4-hydroxy-6-undecylpyran-2-one (rxn51736)
4-hydroxy-6-(2-oxotridecyl)pyran-2-one (cpd41255): formula C18H28O4, charge 0; SMILES CCCCCCCCCCCC(=O)Cc1cc(=O)cc(O)o1; InChIKey YDXKMAYUHIZTSS-UHFFFAOYSA-N; synonyms 4-hydroxy-6-(2-oxotridecyl)-2H-pyran-2-one; lauroyl tetraketide pyrone; ChEBI 84150; reaction: 3 H+ + 3 Malonyl-CoA + Lauroyl-CoA <=> 4 CoA + 3 CO2 + 4-hydroxy-6-(2-oxotridecyl)pyran-2-one (rxn51717)
an anthocyanidin 3-O-(6-O-malonyl-beta-D-glucoside) (cpd41256): formula C24H19O13R2, charge -1; SMILES *c1cc(-c2[o+]c3cc(O)cc([O-])c3cc2O[C@@H]2O[C@H](COC(=O)CC(=O)[O-])[C@@H](O)[C@H](O)[C@H]2O)cc(*)c1O; ChEBI 84163; reaction: Malonyl-CoA + an anthocyanidin 3-O-beta-D-glucoside <=> CoA + an anthocyanidin 3-O-(6-O-malonyl-beta-D-glucoside) (rxn49026)
4-hydroxy-6-pentadecylpyran-2-one (cpd41257): formula C20H34O3, charge 0; SMILES CCCCCCCCCCCCCCCc1cc(=O)cc(O)o1; InChIKey KMDRGEQMLPEFDV-UHFFFAOYSA-N; synonyms 4-hydroxy-6-pentadecyl-2H-pyran-2-one; palmitoyl triketide pyrone; ChEBI 84168; reaction: 2 H+ + 2 Malonyl-CoA + Palmitoyl-CoA <=> 3 CoA + 2 CO2 + 4-hydroxy-6-pentadecylpyran-2-one (rxn51883)
4-hydroxy-6-heptadecylpyran-2-one (cpd41258): formula C22H38O3, charge 0; SMILES CCCCCCCCCCCCCCCCCc1cc(=O)cc(O)o1; InChIKey BSHCHDDWRDWZHA-UHFFFAOYSA-N; synonyms 6-heptadecyl-4-hydroxy-2H-pyran-2-one; stearoyl triketide pyrone; ChEBI 84169; reaction: 2 H+ + 2 Malonyl-CoA + strcoa <=> 3 CoA + 2 CO2 + 4-hydroxy-6-heptadecylpyran-2-one (rxn51888)
4-hydroxy-6-nonadecylpyran-2-one (cpd41259): formula C24H42O3, charge 0; SMILES CCCCCCCCCCCCCCCCCCCc1cc(=O)cc(O)o1; InChIKey YKHSZEVCAGIFMJ-UHFFFAOYSA-N; synonyms 4-hydroxy-6-nonadecyl-2H-pyran-2-one; arachidoyl triketide pyrone; ChEBI 84170; reaction: 2 H+ + 2 Malonyl-CoA + Icosanoyl-CoA <=> 3 CoA + 2 CO2 + 4-hydroxy-6-nonadecylpyran-2-one (rxn51884)
4-hydroxy-6-(2-oxoheptadecyl)pyran-2-one (cpd41260): formula C22H36O4, charge 0; SMILES CCCCCCCCCCCCCCCC(=O)Cc1cc(=O)cc(O)o1; InChIKey GDYIIOWHPBGAAZ-UHFFFAOYSA-N; synonyms 4-hydroxy-6-(2-oxoheptadecyl)-2H-pyran-2-one; ChEBI 84171; reaction: 3 H+ + 3 Malonyl-CoA + Palmitoyl-CoA <=> 4 CoA + 3 CO2 + 4-hydroxy-6-(2-oxoheptadecyl)pyran-2-one (rxn51885)
4-hydroxy-6-(2-oxononadecyl)pyran-2-one (cpd41261): formula C24H40O4, charge 0; SMILES CCCCCCCCCCCCCCCCCC(=O)Cc1cc(=O)cc(O)o1; InChIKey SWPIDBYTWQDDQL-UHFFFAOYSA-N; synonyms 4-hydroxy-6-(2-oxononadecyl)-2H-pyran-2-one; stearoyl tetraketide pyrone; ChEBI 84172; reaction: 3 H+ + 3 Malonyl-CoA + strcoa <=> 4 CoA + 3 CO2 + 4-hydroxy-6-(2-oxononadecyl)pyran-2-one (rxn51886)
4-hydroxy-6-(2-oxohenicosyl)pyran-2-one (cpd41262): formula C26H44O4, charge 0; SMILES CCCCCCCCCCCCCCCCCCCC(=O)Cc1cc(=O)cc(O)o1; InChIKey GDVXTZCDPYRYOD-UHFFFAOYSA-N; synonyms 4-hydroxy-6-(2-oxohenicosyl)-2H-pyran-2-one; arachidoyl tetraketide pyrone; ChEBI 84173; reaction: 3 H+ + 3 Malonyl-CoA + Icosanoyl-CoA <=> 4 CoA + 3 CO2 + 4-hydroxy-6-(2-oxohenicosyl)pyran-2-one (rxn51887)
2-methylhexadecanoate (cpd41263): formula C17H33O2, charge -1; SMILES CCCCCCCCCCCCCCC(C)C(=O)[O-]; InChIKey AXPAUZGVNGEWJD-UHFFFAOYSA-M; synonyms 2-methylhexadecanoate(1-); 2-methylhexadecanoic acid; 2-methylpalmitate; 2-methylpalmitic acid; MetaCyc CPD-23622; ChEBI 84175; reaction: ATP + CoA + 2-methylhexadecanoate <=> PPi + AMP + 2-methylhexadecanoyl-CoA (rxn51867)
12-methyloctadecanoate (cpd41264): formula C19H37O2, charge -1; SMILES CCCCCCC(C)CCCCCCCCCCC(=O)[O-]; InChIKey MEBDGIUGSQZVMA-UHFFFAOYSA-M; synonyms 12-methyloctadecanoate(1-); 12-methylstearate; ChEBI 84176; reaction: ATP + CoA + 12-methyloctadecanoate <=> PPi + AMP + 12-methyloctadecanoyl-CoA (rxn51869)
3-methylundecanoate (cpd41268): formula C12H23O2, charge -1; SMILES CCCCCCCCC(C)CC(=O)[O-]; InChIKey SHTJBHFHMAKAPT-UHFFFAOYSA-M; synonyms 3-methylundecanoate(1-); ChEBI 84184; reaction: ATP + CoA + 3-methylundecanoate <=> PPi + AMP + 3-methylundecanoyl-CoA (rxn51868)
1-(9Z-octadecenoyl)-2-octadecanoyl-sn-glycero-3-phosphoethanolamine (cpd41275): formula C41H80NO8P, charge 0; SMILES CCCCCCCC/C=C\CCCCCCCC(=O)OC[C@H](COP(=O)([O-])OCC[NH3+])OC(=O)CCCCCCCCCCCCCCCCC; InChIKey LICSIKXBSOVGBP-VEAYGOGPSA-N; synonyms 2-azaniumylethyl (2R)-2-(octadecanoyloxy)-3-[(9Z)-octadec-9-enoyloxy]propyl phosphate; PE (18:1n-9/18:0); ChEBI 84234; reaction: 1,2-diolein + 1-(9Z-octadecenoyl)-2-octadecanoyl-sn-glycero-3-phosphoethanolamine <=> 1-(9Z-octadecenoyl)-sn-glycero-3-phosphoethanolamine + 1,2-di-(9Z)-octadecenoyl-3-octadecanoyl-sn-glycerol (rxn51881)
2-butyloctan-1-ol (cpd41276): formula C12H26O, charge 0; SMILES CCCCCCC(CO)CCCC; InChIKey XMVBHZBLHNOQON-UHFFFAOYSA-N; synonyms 2-butyl-1-octanol; 2-butyloctanol; 2-butyloctyl alcohol; 5-(hydroxymethyl)undecane; butyloctanol; MetaCyc CPD-21752; ChEBI 84235; reaction: H2O + 2-butyloctyl sulfate => Sulfate + H+ + 2-butyloctan-1-ol (rxn56531)
4-hydroxy-6-heptylpyran-2-one (cpd41277): formula C12H18O3, charge 0; SMILES CCCCCCCc1cc(=O)cc(O)o1; InChIKey QTNZUTAXHZOURQ-UHFFFAOYSA-N; synonyms 6-heptyl-4-hydroxy-2H-pyran-2-one; octanoyl triketide pyrone; ChEBI 84246; reaction: 2 H+ + 2 Malonyl-CoA + Octanoyl-CoA <=> 3 CoA + 2 CO2 + 4-hydroxy-6-heptylpyran-2-one (rxn51889)
4-hydroxy-5-methyl-6-pentadecylpyran-2-one (cpd41278): formula C21H36O3, charge 0; SMILES CCCCCCCCCCCCCCCc1oc(=O)cc(O)c1C; InChIKey KDKNUCFOXSPDEG-UHFFFAOYSA-N; synonyms 4-hydroxy-5-methyl-6-pentadecyl-2H-pyran-2-one; ChEBI 84253; reaction: 2 H+ + Malonyl-CoA + Palmitoyl-CoA + Methylmalonyl-CoA => 3 CoA + 2 CO2 + 4-hydroxy-5-methyl-6-pentadecylpyran-2-one (rxn51892)
4-hydroxy-5-methyl-6-heptadecylpyran-2-one (cpd41279): formula C23H40O3, charge 0; SMILES CCCCCCCCCCCCCCCCCc1oc(=O)cc(O)c1C; InChIKey OQUNSAJGPYUYHA-UHFFFAOYSA-N; synonyms 6-heptadecyl-4-hydroxy-5-methyl-2H-pyran-2-one; ChEBI 84255; reaction: 2 H+ + Malonyl-CoA + strcoa + Methylmalonyl-CoA => 3 CoA + 2 CO2 + 4-hydroxy-5-methyl-6-heptadecylpyran-2-one (rxn51893)
(2E)-dodecenoate (cpd41280): formula C12H21O2, charge -1; SMILES CCCCCCCCC/C=C/C(=O)[O-]; InChIKey PAWGRNGPMLVJQH-ZHACJKMWSA-M; synonyms (2E)-dodec-2-enoate; ChEBI 84274; reaction: H2O + (2E)-Dodecenoyl-CoA => CoA + H+ + (2E)-dodecenoate (rxn55814)
1-tetradecanoyl-2-(9Z-octadecenoyl)-sn-glycero-3-phosphoethanolamine (cpd41281): formula C37H72NO8P, charge 0; SMILES CCCCCCCC/C=C\CCCCCCCC(=O)O[C@H](COC(=O)CCCCCCCCCCCCC)COP(=O)([O-])OCC[NH3+]; InChIKey QZGYPUQNTDWNBR-XHYHITGYSA-N; synonyms 1-tetradecanoyl-2-(9Z-octadecenoyl)-sn-phosphatidylethanolamine zwitterion; 2-azaniumylethyl (2R)-2-{[(9Z)-octadec-9-enoyl]oxy}-3-(tetradecanoyloxy)propyl phosphate; PE (14:0/18:1n-9); ChEBI 84300; reaction: Oleoyl-CoA + 1-acyl-sn-glycero-3-phosphoethanolamine (n-C14:0) <=> CoA + 1-tetradecanoyl-2-(9Z-octadecenoyl)-sn-glycero-3-phosphoethanolamine (rxn51895)
cholesteryl (9Z)-hexadecenoate (cpd41282): formula C43H74O2, charge 0; SMILES CCCCCC/C=C\CCCCCCCC(=O)O[C@H]1CC[C@@]2(C)C(=CC[C@H]3[C@@H]4CC[C@H]([C@H](C)CCCC(C)C)[C@@]4(C)CC[C@@H]32)C1; InChIKey HODJWNWCVNUPAQ-XDOSKZMUSA-N; synonyms (3beta)-cholest-5-en-3-yl (9Z)-hexadec-9-enoate; (Z)-cholesterol 9-hexadecenoate; (Z)-cholesterol 9-hexadecenoic acid; 1-palmitoleoyl-cholesterol; 16:1(9Z) cholesterol ester; CE(16:1(9Z)); CE(16:1/0:0); CE(16:1n7/0:0); ChEBI 84323; reaction: Cholesterol + 16:1-delta9-CoA <=> CoA + cholesteryl (9Z)-hexadecenoate (rxn55657)
cholesteryl (8Z,11Z,14Z)-eicosatrienoate (cpd41283): formula C47H78O2, charge 0; SMILES CCCCC/C=C\C/C=C\C/C=C\CCCCCCC(=O)O[C@H]1CC[C@@]2(C)C(=CC[C@H]3[C@@H]4CC[C@H]([C@H](C)CCCC(C)C)[C@@]4(C)CC[C@@H]32)C1; InChIKey MLPRJPSMAFZPLA-BBFGHUFCSA-N; synonyms (3beta)-cholest-5-en-3-yl (8Z,11Z,14Z)-icosa-8,11,14-trienoate; 20:3 Cholesteryl ester; CE(20:3(8Z,11Z,14Z)); CE(20:3); cholesteryl (8Z,11Z,14Z)-icosa-8,11,14-trienoate; ChEBI 84346; reaction: Cholesterol + 1-hexadecanoyl-2-(8Z,11Z,14Z-eicosatrienoyl)-sn-glycero-3-phosphocholine <=> 1-Palmitoylglycerophosphocholine + cholesteryl (8Z,11Z,14Z)-eicosatrienoate (rxn53505)
1-heptadecanoyl-2-dodecanoyl-sn-glycero-3-phosphate (cpd41286): formula C32H61O8P, charge -2; SMILES CCCCCCCCCCCCCCCCC(=O)OC[C@H](COP(=O)([O-])[O-])OC(=O)CCCCCCCCCCC; InChIKey DFLKNYVXFOLAJS-SSEXGKCCSA-L; synonyms (2R)-2-(dodecanoyloxy)-3-(heptadecanoyloxy)propyl phosphate; PA (17:0/12:0)(2-); ChEBI 84427; reaction: Lauroyl-CoA + 1-heptadecanoyl-sn-glycero-3-phosphate <=> CoA + 1-heptadecanoyl-2-dodecanoyl-sn-glycero-3-phosphate (rxn51906)